Glycosylphosphatidylinositol (GPI) anchor biosynthesis

Organism: Neospora caninum Liverpool
Source: Library of Apicomplexan Metabolic Pathways (LAMP)

Glycosylphosphatidylinositol anchors are glycolipids composed of phosphatidylinositol and the carbohydrate residues, glucosamine and mannose. The carbohydrates are glycosidically attached to the inositol groups. These can be attached to the C-terminal of a protein via post-translational modification. The fatty acid chains within the phosphatidylinositol residues are hydrophobic and therefore anchor proteins to membranes. The carbohydrate moieties, glucosamine and mannose are provided by the substrates UDP-N-acetyl-glucosamine and dolichyl-phosphate D-mannose from the aminosugars metabolism and N-glycan biosynthesis pathways respectively. The synthesis of GPI anchors start at the outside of the ER membrane and the transfer of phosphoethanolamine group takes place inside of ER membrane. The proteins which are transferred to GPI anchor have a signal peptide (cleavage site, spacer and hydrophobic stretch) near the C-terminus. As they have a stretch of hydrophobic amino acids, they are attached to the ER membrane. GPI anchor transamidase cleaves the appropriate peptide bond and transfers GPI anchor to the protein. These GPI-anchored proteins process through the secretory pathway and ends up in the outer side of plasma membrane.
This pathway is same in Plasmodium falciparum and the Coccidians Toxoplasma gondii and Neospora caninum, although the number of isoforms of phosphatidylinositol N-acetylglucosaminyltransferase and GPI-anchor transamidase present in the species differs.

Sources and fates of metabolites:
- substrate Phosphatidyl-1D-myo-inositol, from Inositol phosphate metabolism
- substrate UDP-N-acetyl-glucosamine, from Aminosugars metabolism
- product Acetate, used in Pyruvate metabolism
- substrate Palmitoyl-CoA, from Fatty acid elongation in the ER
- substrate Dolichyl-P-mannose, from N-glycan biosynthesis
- product Dolichyl-P, used in N-glycan biosynthesis
- substrate Phosphatidylethanolamine, from Phosphatidylethanolamine and phosphatidylserine metabolism

Enzymes:
- Manosyltransferase - PIG V; EC Number: 2.4.1.-; Gene id: NCLIV_036430
- Manosyltransferase - PIG M; EC Number: 2.4.1.-; Gene id: NCLIV_054210
- Dolichyl-phosphate-mannose-glycolipid a-mannosyltransferase; EC Number: 2.4.1.130; Gene id: NCLIV_004260
- Phosphatidylinositol N-acetylglucosaminyltransferase; EC Number: 2.4.1.198; Gene id: NCLIV_009460
- Phosphatidylinositol N-acetylglucosaminyltransferase; EC Number: 2.4.1.198; Gene id: NCLIV_017280
- Phosphatidylinositol N-acetylglucosaminyltransferase; EC Number: 2.4.1.198; Gene id: NCLIV_019400
- N-acetylglucosaminylphosphatidylinositol deacetylase; EC Number: 3.5.1.89; Gene id: NCLIV_028260
- GPI-anchor transamidase - PIG-U; EC Number: none; Gene id: NCLIV_007520
- GPI-anchor transamidase; EC Number: none; Gene id: NCLIV_010770
- PIG-O; EC Number: none; Gene id: NCLIV_047790
- GPI-anchor transamidase - PIG-U; EC Number: none; Gene id: NCLIV_050880
- PIG-W; EC Number: none; Gene id: NCLIV_051950
- GPI-anchor transamidase - PIG-T; EC Number: none; Gene id: NCLIV_060640
- GPI-anchor transamidase - PIG-U; EC Number: none; Gene id: NCLIV_068290
